# GRF10 regulon (part 2 of 2)

Organism: Candida albicans SC5314
Source: YEASTRACT+
Targets: 3479 genes: 0 with DNA binding evidence, 3479 with expression evidence, 0 with both
Sign: positive means that the factor raises the gene's expression

C1_13280C_A, C1_13390W_A, C1_13500C_A, C1_13820C_A, SMF13, ZMS1, AEP3, C1_14560C_A, C2_00790C_A, C2_00810C_A, C2_01190C_A, C2_01260W_A, C2_01910W_A, C2_02120W_A, C2_02150C_A, C2_02170W_A, ZRC1, C2_02390W_A, C2_02410W_A, C2_02490C_A, C2_02650C_A, MNN42, C2_04080W_A, C2_04500W_A, C2_04610C_A,
C2_04730W_A, C2_04780W_A, C2_05050C_A, C2_05420C_A, C2_05580W_A, C2_05770W_A, C2_06520C_A, CIS302, C2_06570C_A, C2_06660W_A, C2_06850W_A, C2_07360W_A, C2_07740W_A, C2_07810W_A, C2_08160C_A, C2_08200W_A, C2_08450W_A, C2_08630C_A, C2_09050C_A, C2_09550C_A, C2_10020C_A, C2_10060C_A, C2_10070W_A, PPR7, C2_10720C_A,
C2_10790C_A, C2_10820C_A, C3_00010C_A, C3_00030C_A, C3_02630C_A, C3_02690C_A, C3_02760C_A, NSG2, C3_03070W_A, C3_03310C_A, C3_03510C_A, C3_04120C_A, C3_04150W_A, C3_04450C_A, C3_04540C_A, C3_05320W_A, C3_05410W_A, RTK1, C3_05430W_A, C3_05790C_A, C3_06420C_A, C3_06950W_A, C3_06970W_A, C3_06990W_A, C3_07030C_A,
DRS2, C3_07280C_A, C3_07290W_A, C4_00210W_A, C4_01420W_A, C4_01500W_A, C4_01580C_A, C4_01660W_A, TAP42, C4_02190C_A, C4_02460W_A, C4_02650C_A, C4_02720C_A, C4_02960W_A, C4_03050C_A, C4_03230C_A, C4_03500C_A, C4_03850W_A, C4_03880W_A, C4_03920W_A, C4_04090C_A, C4_04110W_A, C4_04180C_A, C4_04230W_A, C4_04440W_A,
SAK1, C4_04560C_A, C4_04760C_A, C4_04800W_A, C4_05230C_A, SEG1, C4_05730W_A, C4_05740C_A, SYF1, C4_06910W_A, MNN46, C4_07040W_A, C4_07080C_A, BRR2, C4_07260W_A, C5_00530W_A, C5_01030W_A, C5_01150C_A, C5_01160C_A, C5_01220W_A, C5_01560C_A, C5_01990W_A, C5_02320C_A, C5_03120W_A, C5_03150W_A,
C5_03210C_A, C5_03450W_A, C5_03460C_A, C5_03470C_A, C5_03510C_A, C5_03880C_A, C5_03950W_A, C5_04030W_A, C5_04050W_A, C5_04480C_A, C5_04980W_A, C5_05210W_A, C6_00170C_A, C6_00290W_A, C6_00310W_A, C6_00560W_A, C6_00800C_A, C6_00980C_A, C6_01020W_A, C6_01220C_A, C6_01300W_A, C6_01350W_A, C6_01360W_A, C6_01370W_A, C6_01460C_A,
C6_01480W_A, C6_01520W_A, PMP1, C6_01550C_A, C6_01780C_A, SLM2, C6_02290C_A, C6_02350C_A, C6_02380W_A, C6_02450W_A, C6_02650C_A, C6_02690C_A, C6_02810C_A, C6_02930W_A, C6_02970C_A, C6_03180C_A, EMF1, C6_03220W_A, C6_03460W_A, C6_03800C_A, C6_04050W_A, C6_04370W_A, C6_04420W_A, C7_00310C_A, C7_00350C_A,
INP52, C7_00810W_A, C7_00850W_A, C7_01390W_A, C7_01430C_A, C7_01480W_A, C7_01690W_A, C7_01950W_A, C7_02220C_A, C7_02430C_A, C7_02530C_A, C7_02600C_A, EPT1, DOA10, C7_03040W_A, C7_03050W_A, C7_03230C_A, C7_03400C_A, C7_03590C_A, C7_03660C_A, C7_03800W_A, C7_03840W_A, C7_03890C_A, C7_04160W_A, CBR1,
CCC2, CDA2, CDC39, CDC47, CDR1, CDR2, CDS1, CFL1, CHA1, CHL4, CHS1, CHS5, CHT3, CIS2, CLA4, CLB2, CNH1, CPH2, CPY1, CRH12, CRZ1, CRZ2, CR_00010C_A, CR_00650W_A, CR_01260W_A,
CR_02030C_A, CR_02680W_A, CR_03710C_A, CR_05350W_A, CR_05460W_A, CR_05470C_A, CR_06140W_A, CR_06190C_A, CR_06200C_A, CR_06210C_A, CR_06230W_A, CR_06550C_A, CR_06630W_A, CR_06980W_A, CR_07250C_A, FUN30, CR_08080W_A, CR_08470W_A, CR_08720W_A, CR_09110C_A, CR_09140C_A, CR_09830W_A, CR_10810C_A, CTA4, CTA8,
CTF1, CTR2, CUP9, CWC22, DAL5, DAP2, DBF2, DFI1, DIP5, DIT1, DOT4, DSE1, EBP1, ECM22, ECM331, ECM39, EMC9, EMP70, ENA2, ENG1, ERG11, ERG2, ERG24, ERG3, ERG4,
ERG5, ERO1, ESP1, FAD3, FAR1, FCR1, FCY23, FEN1, FET33, FGR12, FGR24, FGR29, FGR41, FGR46, FHL1, FLC1, FLU1, FRE9, FTH2, GAD1, GAP1, GAP6, GCN1, GDA1, GDH2,
GDS1, GDT1, GIN1, GIN4, GIT3, HAC1, HAL22, HAL9, HAP2, HAP42, HEM14, HGT1, HGT10, HGT13, HGT5, HGT8, HIP1, HMG1, HOC1, HOF1, HST3, IML1, INT1, IRA2, IRS4,
ISW2, ITS1, ITS2, JIP5, KAR2, KAR4, KAR5, KIP1, KRE9, KTR4, LAC1, LCB2, LHS1, LRG1, LRO1, LTE1, MAK16, MAK21, MCD1, MCD4, MSC7, MDN1, MEA1, MED14, MET1,
MET18, MET3, MIH1, MLT1, MMS22, MNN1, MNN10, MNN12, MNN14, MNN23, MNN24, MNN4, MNN45, MNN9, MNT1, MNT2, MPS1, MRR1, MRV2, MSB1, MSS116, MTG2, MUC1, MUP1, MYO1,
NAG3, NBN1, NCE102, NCP1, NDT80, NOG2, NRG1, NRM1, NUP188, NUP49, OLE2, OPT5, OPY2, OST1, OXR1, PDE1, PDI1, PET127, PGA17, PGA32, PGA38, PGA48, PGA52, PGA62, PHM5,
PHM7, PHR2, PIR1, PLB5, PMA1, PMC1, PMR1, PNG2, POM152, PPZ1, PRA1, PRN3, PRP5, PRP8, PSY2, PTP2, QDR2, QDR3, RAD57, RAT1, RAX2, RBE1, RBT4, RCK2, RGA2,
RHD1, RIM101, RLM1, RME1, RMS1, ROA1, ROD1, ROT1, ROT2, RPL82, RPM2, RTA2, RTA3, RTA4, SAL6, SAP2, SAP9, SCW11, SEC61, SFL1, SGS1, SIM1, SIT1, SKN1, SLF1,
SLN1, SLU7, SLY41, SNL1, SOK1, SOL1, SPE1, SPF1, SPO11, SPO7, SPO75, SRP101, SSU1, STE24, STP4, STT3, SUR7, SUT1, SWE1, SYS1, TBF1, TEA1, TEC1, THI20, TIP1,
TOS1, TPO3, UBP1, UEC1, UGA6, UME7, URK1, USO6, UTP22, UTR2, VAN1, VRG4, WBP1, WOR1, XOG1, YOR1, YVC1, YWP1, ZCF1, ZCF2, ZCF27, ZCF28, ZCF7, ZDS1, tL(AAG)1

RNA-seq analysis - WT vs TF Deletion (indirect evidence; PMID 36966423). Strain SN152. Condition: 1h: Overnight saturated YPD culture diluted 1:10 (for 1 h) into 5 mL fresh YPD; grown on tube roller at 30°C; chilled in ice water bath, pelleted, frozen at -80°C. Genes positively regulated (219):
AAT1, ACC1, ACH1, ACS1, ACS2, ADE13, ADE17, ADE2, ADE4, ADE5,7, ADH1, ADH5, AIP2, ALD5, ASH1, ATO1, ATO2, ATP2, ATP5, BET2, BZZ1, C1_00420W_A, C1_01360C_A, C1_01930W_A, SIP3,
C1_03510C_A, C1_03720C_A, C1_04620W_A, C1_05950C_A, C1_07160C_A, C1_10500W_A, C1_11670W_A, C1_12250C_A, C2_01660C_A, C2_03020C_A, C2_07270W_A, C2_09000C_A, C3_00830C_A, C3_01540W_A, C3_03410C_A, C3_05450C_A, C3_06280W_A, EVP1, C4_02520C_A, C4_07000W_A, C5_00080C_A, C5_00790C_A, C5_01070C_A, SRG1, C5_03480C_A,
C6_02560W_A, C6_04250W_A, C6_04400W_A, C7_00190W_A, C7_00430W_A, C7_01000C_A, CAT1, CBP1, CCP1, CDC19, CDC20, CDC48, CDC60, CHT2, CLG1, COF1, COI1, COX4, CPR6, CRH11, CR_00310C_A, CR_05880W_A, CR_08900C_A, CR_09010C_A, CTR1,
CYP1, DBF4, DES1, EAP1, ECM33, ECM4, ENA21, ENG1, ENO1, ERG1, ERG10, ERG12, ERG251, ERG3, ERG5, ERG6, ERG7, ETR1, FAA4, FAD2, FAS1, FAS2, FET31, FOL1, FOX2,
FRE10, FRE30, FRE7, FRP3, FTR1, GAC2, GAL10, GAL4, GAP4, GIT1, GIT2, GIT3, GLK1, GLT1, GND1, GPH1, GPM1, GRF10, GSY1, HEM13, HGT12, HIS1, HSP12, HTS1, HXK2,
HXT5, HYR3, IHD1, ILS1, IPP1, IRO1, LAT1, LEU2, LEU42, LSP1, MAE1, MET6, MIS11, MMD1, MVD, NCE102, NCP1, OFR1, OLE1, OPT1, OSM1, OSM2, PAN1, PAPALPHA, PDC11,
PDX3, PEX19, PFK1, PGA10, PGA13, PGA38, PGA45, PGA53, PGA63, PGI1, PGK1, PGM2, PHO100, PHO84, PHO86, PHO87, PHO89, PIL1, PIR1, PNP1, POL93, POT1, PRD1, PSA2, RAS1,
RBE1, RDN18, RDN25, RFC1, ROB1, RPL3, RPP0, RPS9B, RRNS, SAH1, SAM2, SBA1, SBP1, SEN1, SHM2, SLD1, SNO1, SOD5, SRV2, SSA2, SSB1, SSN6, SUL2, SUN41, SUR2,
TAR1, TDH3, TFS1, TKL1, TOS4, TPI1, TPS1, TPS2, TPS3, UCF1, UGP1, UPC2, URA1, URA3, URA6, URA7, VTC3, VTC4, XYL2

RNA-seq analysis - WT vs TF Deletion (indirect evidence; PMID 36966423). Strain SN152. Condition: 4h: Overnight saturated YPD culture diluted 1:50 (for 4 h) into 5 mL fresh YPD; grown on tube roller at 30°C; chilled in ice water bath, pelleted, frozen at -80°C. Genes positively regulated (339):
AAT1, ACC1, ACO1, ACO2, ACS2, ADE1, ADE12, ADE13, ADE17, ADE2, ADE4, ADE5,7, ADE6, ADH2, ADO1, VIP1, AIP2, ALD6, ALS3, AMO1, AMO2, APE2, ARG5,6, ARO1, ARO2,
ARO3, ARO4, ARO8, ASN1, ATF1, ATM1, ATP1, ATP2, BAS1, BAT21, BAT22, BIO2, BLP1, BNA4, BTA1, BUL1, C1_01360C_A, C1_01750W_A, C1_02270C_A, C1_02370C_A, C1_02970W_A, C1_03370W_A, C1_03870C_A, C1_05660C_A, C1_07160C_A,
EFR3, C1_10500W_A, C1_10840C_A, C1_11320C_A, C1_11770C_A, C1_11860W_A, C1_11930W_A, C1_13060C_A, CGA1, C1_14080W_A, C1_14320C_A, C2_01540W_A, BNA32, MUD2, BNA31, C2_05160C_A, PPR7, C3_00830C_A, C3_01610W_A, C3_05820W_A, C4_00590C_A, C4_01710C_A, C4_01720C_A, C4_03230C_A, C4_03700W_A,
C4_03720C_A, C4_04720W_A, C4_04800W_A, C4_07060W_A, C4_07130W_A, C5_00750C_A, C5_01960C_A, C5_02780W_A, C5_03030W_A, C5_03040W_A, C5_03480C_A, C5_03550W_A, C5_03960W_A, C5_05360C_A, OCT1, C6_01980C_A, C6_03320W_A, C6_03730C_A, C7_03270W_A, C7_03560W_A, CAN1, CAN2, CAS4, CAS5, CAT8,
CCT2, CDC60, CDR4, CEF3, CFL2, CHO2, CHS3, CHS4, CHT2, COI1, CPA2, CR_01320C_A, CR_04120C_A, CR_04300W_A, CR_04500C_A, CR_07700W_A, CR_08000C_A, CR_08450C_A, CR_08650C_A, CR_08830W_A, CR_09510C_A, CR_10140W_A, CTF1, CTN1, CTP1,
CWH41, CWH43, CWH8, CYB2, CYT1, DAL9, DAO2, DDR48, DIP5, DOT4, DPS1-1, DQD1, DUR1,2, ECM17, EFT2, ELF1, ENA21, ERG5, FAD2, FAD3, FAS2, FCY23, FCY24, FDH1, FET31,
FET34, FET99, FIG1, FLO8, FLO9, FOX2, FOX3, FRE10, FTR1, FUM12, FUN12, GAP2, GAP4, GCN1, GCN4, GCV2, GDA1, GDH3, GIT1, GIT2, GIT4, GLN1, GLN3, GLT1, GPD1,
GPX2, GRF10, GSC1, GSY1, GUA1, HAP41, HGT12, HGT17, HGT2, HGT7, HIS1, HIS4, HIS7, HOM2, HOM3, HPD1, HPT1, HRK1, HSP60, HSP90, ICL1, IDP1, IDP2, IFE2, IFR2,
ILS1, ILV1, ILV2, ILV3, INO1, IRA2, IRO1, JEN2, KGD1, KIC1, LAP3, LEU2, LEU4, LEU42, LPI9, LPT1, LRG1, LYS1, LYS12, LYS2, LYS22, LYS4, LYS9, MAK21, MAS1,
MCA1, MDN1, MDS3, MEP2, MET13, MET2, MET6, MHP1, MIA40, MIR1, MIS11, MIS12, MLP1, MLT1, MSB2, MSF1, MSH6, NAG3, NCP1, NDE1, NDH51, NIK1, NIT3, NMD5, NUP,
OFD1, OPT1, OPT3, OSM2, PCK1, PDC2, PDI1, PDS5, PEP1, PEX6, PFK2, PGA13, PGA45, PGA53, PGI1, PHO100, PHO113, PHO4, PHO84, PHO87, PIN4, PMT1, PMT2, POT1, POT1-2,
POX1, POX1-3, PRD1, PRO2, PRP8, PXP2, PYC2, QCR7, RAD50, RBR1, ROB1, ROM2, RTF1, SAH1, SAM4, SDH12, SEC23, SEN1, SEO1, SER1, SER33, SFC1, SHM2, SIZ1, SLA1,
SNO1, SNZ1, SOK1, SPB1, SPF1, SPL1, SSB1, SSC1, SSN6, STF2, STP2, STV1, SUL2, TCP1, TEL1, THR4, TIF4631, TIM21, TNA1, TOM1, TOM70, TOR1, TRP2, TRP5, TSC2,
TUF1, UCF1, UPC2, URA2, URA3, URA7, UTP20, UTP5, VAS1, VTC3, VTC4, YCK2, YHM2, YME1

RNA-seq analysis - WT vs TF Deletion (indirect evidence; PMID 36966423). Strain SN152. Condition: YPD: Overnight culture in 5 mL YPD at 30°C; inoculated into 100 mL YPD at OD600 of 0.2; grown at 30°C with orbital shaking to OD600 ~1 (~4 h); Half of the culture used as control, grown for another 30min at 30ºC. Genes positively regulated (626):
AAT1, AAT21, ACH1, ACP12, ACS1, ACS2, ADE1, ADE12, ADE13, ADE17, ADE2, ADE4, ADE5,7, ADE6, ADE8, ADH2, ADH5, ADK1, VIP1, AGC1, AGE3, AHP1, AIP2, ALD5, ALD6,
ALO1, ALT1, ANT1, APE2, APT1, ARC1, ARC15, ARG1, ARG3, ARG5,6, ARG8, ARO2, ARO3, ARP2, ASC1, ASN1, ATM1, ATO1, ATO10, ATO2, ATP14, ATP16, ATP17, ATP19, ATP3,
ATP4, ATP5, ATP6, ATP8, ATP9, BAT22, BCY1, BET2, BLP1, BMH1, BZZ1, C1_00160C_A, C1_00450C_A, C1_00520W_A, C1_00980W_A, C1_01010W_A, C1_01360C_A, C1_01490W_A, C1_01580W_A, C1_01840C_A, C1_01930W_A, C1_02270C_A, C1_02650W_A, C1_02890C_A, C1_03370W_A,
C1_03440C_A, C1_03510C_A, C1_03690W_A, C1_03720C_A, C1_04180W_A, C1_05490C_A, QCR10, C1_06660W_A, C1_06890C_A, C1_08080C_A, C1_08470W_A, C1_08730W_A, C1_09020W_A, C1_09470C_A, RFA3, C1_09980C_A, C1_10060C_A, C1_10140C_A, C1_10280C_A, C1_10500W_A, C1_10730W_A, C1_10750C_A, C1_11120C_A, C1_11580W_A, C1_11890W_A,
C1_11920W_A, C1_13190W_A, C1_14090W_A, C1_14320C_A, C1_14350W_A, C2_00180C_A, C2_00510W_A, C2_00630C_A, C2_00760C_A, C2_01660C_A, C2_01690W_A, C2_02260W_A, SDH8, BNA32, BNA31, C2_03290W_A, C2_03560C_A, C2_04160W_A, C2_04170C_A, C2_04180C_A, RIM111, C2_04480W_A, C2_05060C_A, ECS2, C2_05570C_A,
OSH4, C2_05760C_A, C2_06490W_A, C2_07030C_A, ZTA1, C2_07220W_A, C2_07550W_A, C2_07980W_A, C2_08510W_A, C2_08850C_A, C2_09650W_A, C2_09830C_A, C2_10300C_A, C2_10630W_A, C2_10670W_A, C2_10700C_A, C3_01180C_A, C3_01280W_A, C3_01900C_A, C3_02190C_A, C3_02620C_A, C3_02750W_A, C3_02990C_A, C3_03340C_A, PHB12,
C3_03760W_A, QCR6, C3_04630W_A, C3_04810C_A, C3_05120C_A, C3_06730W_A, VMA6, C4_00060W_A, C4_00330C_A, C4_00390W_A, C4_01340W_A, C4_01510W_A, C4_01840C_A, C4_01860C_A, C4_02950C_A, C4_03370C_A, C4_03400W_A, C4_03720C_A, C4_03730C_A, C4_03950C_A, C4_04160W_A, C4_04720W_A, C4_04970C_A, C4_05390W_A, C4_05850C_A,
C4_05860W_A, C4_06160W_A, C4_06690C_A, C4_06940C_A, C4_07020C_A, C4_07210W_A, C5_00090C_A, C5_00130C_A, C5_00170W_A, UBC13, C5_00750C_A, C5_01230C_A, C5_01960C_A, C5_02190C_A, C5_02690W_A, C5_02740W_A, C5_04330W_A, C5_04720C_A, COR1, C6_00230W_A, OCT1, C6_00360C_A, C6_00430C_A, C6_00890W_A, C6_01490C_A,
C6_02030C_A, CMI1, C6_02280W_A, C6_02330W_A, C6_02560W_A, C6_03260W_A, C6_03310W_A, C6_03320W_A, C6_03390W_A, C6_03880W_A, C6_03960W_A, C6_04250W_A, C7_00120W_A, C7_00140C_A, C7_00150W_A, C7_00770W_A, C7_01000C_A, C7_02260W_A, C7_02480W_A, C7_03200C_A, C7_03280C_A, C7_03310W_A, C7_04280C_A, C7_04310C_A, CAM1,
CAN1, CAN2, CAT1, CAT2, CCS1, CDC3, CDC37, CDC60, CEF3, CEX1, CGR1, CHT2, CIP1, CLN3, CMD1, CM_00220W, CM_00230W, CM_00240W, CM_00250W, CM_00340W, CNB1, COB, COI1, COX1, COX13,
COX2, COX3A, COX3B, COX4, COX5, COX6, COX8, CPR3, CPR6, CRC1, CRG1, CR_00060C_A, CR_00090C_A, CR_00160C_A, CR_01100C_A, CR_01320C_A, CR_01350C_A, CR_01370C_A, CR_01440C_A, CR_01490C_A, CR_02060W_A, CR_02620C_A, DOM34, CR_03110W_A, CR_03330W_A,
CR_03520C_A, CR_03540W_A, CR_03580C_A, CR_03600C_A, CR_03620C_A, CR_03740C_A, CR_04580W_A, CR_04760C_A, CR_04850C_A, CR_04860C_A, CR_04880W_A, CR_05150W_A, CR_05440W_A, CR_05480W_A, CR_05860W_A, CR_06090W_A, CR_06500C_A, CR_06510W_A, CR_06770C_A, CR_07020W_A, CR_07080W_A, CR_07230W_A, CR_07320C_A, CR_07370W_A, CR_07740W_A,
CR_07760W_A, CR_08000C_A, CR_08040W_A, CR_08400C_A, CR_08430W_A, CR_08550W_A, UBC9, CR_08610W_A, CR_08670C_A, CR_08920W_A, CR_09560C_A, CR_09640C_A, CR_10280W_A, CR_10600C_A, CR_10830C_A, CSO99, CTA2, CTN1, CTP1, CYP1, CYT2, DED81, DPM1, DPS1-1, EAF7,
ECI1, ECM15, ECM38, ECM4, ECM42, EFT2, EGD1, EGD2, EIF4E, ERG10, ERG27, ETR1, FAA4, FAD2, FCR3, FDH1, FESUR1, FET31, FMO1, FOX2, FOX3, FRP3, FRS1, FTR1, FUM11,
FUM12, GAP2, GAR1, GCV1, GCV3, GDH3, GDI1, GLC3, GLG2, GLK1, GLN1, GLT1, GPD1, GPX2, GRE3, GRF10, GSH2, GSP1, GSY1, GUS1, HEM13, HEM2, HET1, HGT12, HGT18,
HGT20, HHF1, HHO1, HHT1, HHT2, HHT21, HIS1, HIS4, HIS5, HNT1, HOM2, HOM6, HPD1, HRQ2, HSP60, HTB1, HXK1, HXK2, HXT5, IDH1, IDH2, IDI1, IDP1, IDP2, IFG3,
IFI3, IFR2, IFU5, IPP1, IRO1, KCH1, KGD2, KSR1, LAP3, LAP4, LAP41, LAT1, LEU2, LPG20, LSC1, LSC2, LSP1, LYS1, LYS12, LYS22, LYS9, MAE1, MAM33, MCI4, MDG1,
MDH1, MET2, MET28, MGE1, MIM1, MIR1, MIS11, MLC1, MMD1, MRP8, MSO1, MVD, NAD1, NAD2, NAD3, NAD4, NAD4L, NAD5, NAP1, NAT2, NDH51, NIP100, NIT3, NTF2, NUO2,
NUP, OFR1, OPT1, OSM2, OYE32, PCK1, PCT1, PDB1, PDC11, PDX1, PDX3, PET9, PEX13, PEX14, PEX19, PEX5, PEX6, PFY1, PGA13, PGA26, PGA31, PGA45, PGA53, PGA59, PGI1,
PGM2, PHO15, PHO4, PHO84, PHO86, PHO87, PMM1, POB3, POR1, POT1, POX1-3, PPE1, PPH3, PRD1, PRE3, PST3, PTC8, PUP1, PUP2, PXA1, PXP2, PYC2, QCR2, QCR7, QCR8,
RAD51, RAS1, RDI1, RDN5, RFC1, RHO1, RIB3, RIB5, RIM1, RIP1, RPL11, RPL12, RPL13, RPL15A, RPL19A, RPL24A, RPL27A, RPL28, RPL3, RPL37B, RPL40B, RPL4B, RPL8B, RPL9B, RPN2,
RPN7, RPP0, RPP1A, RPP1B, RPP2A, RPR1, RPS12, RPS13, RPS14B, RPS15, RPS16A, RPS17B, RPS19A, RPS20, RPS21, RPS23A, RPS24, RPS4A, RPS8A, RPS9B, RRNL, RRNS, RSR1, RTF1, SAH1,
SAM4, SBP1, SCR1, SDH2, SEC4, SEO1, SER1, SER2, SER33, SFH5, SFT2, SGT1, SGT2, SHM2, SHP1, SIS1, SKI8, SMT3, SNF7, SNO1, SNZ1, SOD2, SOL3, SPE3, SSA2,
SSB1, SSC1, STF2, SUI2, SYS3, TEF1, TEF2, TFP1, TIF, TIF11, TIF35, TIM13, TLO1, TLO9, TNA1, TOM7, TPI1, TPM2, TRP1, TRP2, TRX1, TUB1, TUB2, UBC8, UGA2,
UGP1, URA3, URA4, URA6, VMA10, VMA13, VMA2, VPS2, VPS20, VPS21, VTC3, YAH1, YBN5, YCP4, YFH1, YHB1, YHM2, YKE2, YNK1, YPT1, YPT72, YRB1, ZCF5, ZUO1, tL(UAG)1mt,
tM(CAU)5mt

RNA-seq analysis - WT vs TF Deletion (indirect evidence; PMID 36966423). Strain SN152. Condition: 1h: Overnight saturated YPD culture diluted 1:10 (for 1 h) into 5 mL fresh YPD; grown on tube roller at 30°C; chilled in ice water bath, pelleted, frozen at -80°C. Genes negatively regulated (182):
ADAEC, ALS1, ALS2, ALS4, ATP20, ATP7, C1_00020C_A, C1_00540C_A, C1_01150C_A, C1_02330C_A, C1_02450C_A, C1_03620C_A, C1_04180W_A, C1_04970W_A, C1_05190C_A, C1_06390W_A, C1_06470W_A, C1_06910C_A, C1_07220W_A, C1_07790C_A, C1_07950C_A, C1_10080W_A, C1_12630C_A, C1_13010W_A, C1_13100W_A,
C1_13130C_A, C1_13370W_A, C2_01260W_A, C2_01630W_A, C2_01740C_A, C2_04820W_A, C2_05410W_A, C2_05710C_A, C2_05750W_A, C2_06440C_A, C2_07800W_A, C2_08160C_A, RPN12, C2_09830C_A, C2_09880C_A, C2_10800W_A, C3_04150W_A, C3_06750W_A, C3_06760W_A, C3_07130W_A, C3_07600W_A, C4_00880W_A, C4_01420W_A, C4_02720C_A, C4_02740W_A,
C4_02860W_A, C4_03700W_A, C4_03960W_A, C4_04510W_A, C4_04970C_A, HUB1, C4_05810W_A, C4_05900C_A, C5_00320W_A, C5_00850C_A, C5_00920W_A, C5_02590C_A, C5_02810W_A, C5_03290C_A, C5_03470C_A, C5_03920C_A, C5_04030W_A, C5_04530W_A, C5_04910W_A, OCT1, C6_01370W_A, C6_02380W_A, C6_02460C_A, C6_04240W_A, C6_04320C_A,
NSL1, C7_03840W_A, C7_03850W_A, C7_03860W_A, CAR1, CAR2, CEK1, CHA1, CHR1, CHS7, COX17, CRD2, CRZ2, CR_02470W_A, CR_03310C_A, CR_03440W_A, CR_04750W_A, CR_05130C_A, CR_06140W_A, CUP9, CYS3, DIP5, EBP1, ECE1, ECM1,
ECM22, FAV2, FCA1, FCR1, FMA1, GAP1, GFA1, GPD2, HAC1, HGT1, HGT10, HGT8, HHF1, HHF22, HHT2, HHT21, HTA1, HTA2, HTA3, HTB1, INO1, KRR1, LSM6, LYS22, MDR1,
MIG1, MNN1, MPS1, MRPL27, MRPL33, MRT4, MSS116, MTG2, MTM1, NHP6A, NOG1, NOG2, NRG1, PEL1, PHM7, PMT2, PPT2, PUS7, PWP1, RAD16, RAD6, RHD3, RHR2, RLM1, RNH35,
ROA1, RPB4, RPC10, RPC19, RPF1, RPL35, RPL39, RPL42, RPO26, RPS21B, RPS27, RRP8, RRS1, RTA2, RTA3, SCH9, SFL2, SIM1, SMD2, SSK1, STP4, TIF11, TIM9, TOM20, TOM22,
TOM6, TPO4, TYE7, URA5, WOR2, YNK1, ZCF21

RNA-seq analysis - WT vs TF Deletion (indirect evidence; PMID 36966423). Strain SN152. Condition: 4h: Overnight saturated YPD culture diluted 1:50 (for 4 h) into 5 mL fresh YPD; grown on tube roller at 30°C; chilled in ice water bath, pelleted, frozen at -80°C. Genes negatively regulated (267):
ADAEC, AGP2, AHP1, ALG5, ALP1, ANB1, AOX1, APM1, ARA1, ARF2, ARL3, ASR2, ASR3, ATP16, BGL2, BMH1, BMT3, BMT4, BUR2, C1_00030C_A, C1_00310W_A, C1_01090C_A, C1_01490W_A, C1_01630W_A, C1_03150C_A,
C1_03240W_A, ARP7, C1_04180W_A, C1_04590W_A, C1_06190C_A, C1_06200W_A, C1_06540C_A, C1_06890C_A, C1_07280C_A, C1_11270W_A, CWP419, C1_14450C_A, C1_14500C_A, C2_00420W_A, C2_02410W_A, C2_04080W_A, C2_05410W_A, C2_06570C_A, C2_06890C_A, HSH49, C2_07190C_A, C2_07440C_A, C2_07630C_A, C2_08100W_A, C2_08160C_A,
C2_10470C_A, C2_10810W_A, C3_00170C_A, C3_02040C_A, C3_02080W_A, C3_02630C_A, C3_04150W_A, SNU13, C3_04590W_A, C3_06160C_A, C3_07540C_A, C3_07820W_A, C3_07880C_A, VMA6, C4_00170W_A, PRE7, C4_02620C_A, C4_03960W_A, C4_04390W_A, C4_05730W_A, C4_07240W_A, C5_00100C_A, EIP1, C5_01420W_A, C5_01540W_A,
C5_01550C_A, C5_02060W_A, C5_02110W_A, C5_04410C_A, C6_00090W_A, C6_00120W_A, C6_02560W_A, C6_04190C_A, C6_04280W_A, C7_00160C_A, C7_00350C_A, C7_01000C_A, CAR2, CDC14, CDC42, CDC5, CHA1, CHS5, CHT3, CKB2, CMD1, CMK1, COF1, CRD2, CR_00010C_A,
CR_00470W_A, CR_00810W_A, CR_00910W_A, CR_01440C_A, CR_02470W_A, CR_03020C_A, CR_04270C_A, CR_08080W_A, CR_09460C_A, CR_10410C_A, CR_10750C_A, CSH1, CSP37, CTA2, CTA24, CYP1, CYS3, DPP3, EBP1, ECE1, EFB1, ENO1, FCA1, FCR1, FGR41,
GCY1, GDI1, GFA1, GLK1, GLX3, GPD2, GPH1, GPM1, GRP2, GSP1, HET1, HGT10, HGT8, HHF1, HHF22, HHO1, HHT2, HHT21, HMT1, HSP12, HSP70, HTA1, HTA2, HTA3, HTB1,
IFA14, IFE1, MNN1, MNN12, MRP17, MUM2, NHP6A, NRG1, NTH1, PAD1, PDC11, PFY1, PGA1, PGA14, PGA38, PGA56, PGA59, PGA62, PHO88, PIL1, PLB5, PPH21, PRE1, PRE10, PRE2,
PRE5, PSO2, PUT2, QDR2, RBT4, RBT5, RCT1, RHD3, RHR2, RNR21, RPL10, RPL10A, RPL12, RPL13, RPL14, RPL16A, RPL17B, RPL18, RPL19A, RPL20B, RPL27A, RPL28, RPL29, RPL30, RPL32,
RPL37B, RPL38, RPL43A, RPL5, RPL6, RPL82, RPN10, RPN3, RPO26, RPP0, RPP1A, RPP2A, RPS1, RPS12, RPS13, RPS14B, RPS15, RPS16A, RPS17B, RPS20, RPS24, RPS25B, RPS26A, RPS27, RPS3,
RPS7A, RPS8A, RPS9B, RTA3, SCL1, SCW11, SGA1, SIM1, SIS1, SMT3, SOL3, SOU1, SPE3, SUR7, TAF14, TAL1, TDH3, TEM1, TFS1, TIP20, TLO10, TLO13, TLO34, TLO4, TLO5,
TLO7, TLO8, TMA19, TPM2, TRP99, TSA1, TTR1, TYE7, UBC4, UBI4, VMA10, VMA8, WH11, WSC4, XYL2, YPD1, ZSF1

RNA-seq analysis - WT vs TF Deletion (indirect evidence; PMID 36966423). Strain SN152. Condition: Copper: Overnight culture in 5 mL YPD at 30°C; inoculated into 100 mL YPD at OD600 of 0.2; grown at 30°C with orbital shaking to OD600 ~1 (~4 h); 12 mM CuSO4 added to one half of the culture, grown for another 30min at 30ºC. Genes negatively regulated (712):
ADAEC, AGP2, ALG11, ALG5, ALG6, ALK6, ALP1, ALS2, ALS4, AMN1, AMO1, APE3, AQY1, ARC18, ARO10, ARR3, ASE1, ASH1, ASH2, ASK1, ASR2, ATG15, ATG9, ATO6, ATP6,
ATP8, ATP9, BFA1, BIG1, BMS1, BMT1, BMT4, BMT5, BMT7, BTA1, BUD21, C1_00310W_A, TRI1, C1_01130W_A, C1_01150C_A, C1_01510W_A, C1_01630W_A, C1_01720C_A, C1_02330C_A, PMP5, C1_02890C_A, C1_03150C_A, C1_03240W_A, C1_03260W_A, C1_03540C_A,
C1_03620C_A, C1_03750W_A, C1_04090C_A, C1_04120C_A, BST1, C1_04270C_A, C1_04350C_A, C1_04470C_A, C1_04490W_A, C1_04840C_A, C1_05120W_A, C1_05540C_A, C1_05670W_A, C1_05830W_A, C1_06000W_A, C1_06480C_A, C1_06500W_A, C1_06620C_A, C1_06830W_A, C1_06870C_A, C1_07010W_A, C1_07040C_A, C1_07320W_A, C1_07450W_A, C1_07530W_A,
C1_07810C_A, C1_07990C_A, C1_08040W_A, C1_08830C_A, C1_08900W_A, C1_08960W_A, C1_08970W_A, MNN47, C1_09210C_A, C1_09430W_A, C1_09560C_A, C1_09610W_A, C1_09780C_A, C1_09790C_A, C1_09910C_A, C1_10200C_A, C1_10240C_A, C1_10250C_A, C1_10360C_A, TCB1, C1_10710C_A, C1_10890C_A, C1_10960W_A, C1_10970W_A, C1_11080W_A,
C1_11410C_A, C1_11430W_A, C1_11570W_A, C1_11580W_A, C1_11600W_A, CIS312, CWP419, C1_12280C_A, C1_12440W_A, C1_12530C_A, C1_12570C_A, C1_12750C_A, C1_12820C_A, C1_12910W_A, C1_12920C_A, C1_12980W_A, C1_12990W_A, C1_13000W_A, C1_13130C_A, C1_13250W_A, C1_13280C_A, C1_13500C_A, C1_13820C_A, C1_14080W_A, C1_14520W_A,
C1_14560C_A, C2_00060C_A, C2_00090W_A, C2_00410C_A, C2_00790C_A, C2_01050W_A, C2_01730W_A, C2_01930C_A, C2_02080W_A, C2_02170W_A, ZRC1, C2_02410W_A, C2_02490C_A, C2_02540W_A, C2_02570W_A, C2_02630W_A, C2_03110W_A, MNN42, C2_03780C_A, SMX2, C2_04570W_A, C2_04610C_A, C2_04670W_A, C2_04770W_A, C2_04780W_A,
C2_05040C_A, C2_05060C_A, C2_05330C_A, C2_05420C_A, C2_05640W_A, C2_05670C_A, C2_05750W_A, C2_05770W_A, C2_05830C_A, C2_05900W_A, C2_06430C_A, C2_06440C_A, C2_06480W_A, C2_06630C_A, C2_06650C_A, C2_06760C_A, C2_06800C_A, C2_06850W_A, C2_07240C_A, C2_07280W_A, C2_07440C_A, C2_07740W_A, C2_07910C_A, C2_08090W_A, C2_08100W_A,
C2_08200W_A, C2_08320C_A, C2_08450W_A, C2_09040W_A, C2_09100C_A, C2_09550C_A, C2_09780C_A, C2_10010C_A, C2_10070W_A, PPR7, C2_10470C_A, C2_10720C_A, C2_10790C_A, C2_10800W_A, C2_10810W_A, C2_10870W_A, C3_00050C_A, C3_00170C_A, C3_00660W_A, MNE1, C3_01140W_A, C3_01150C_A, C3_01430W_A, C3_01440C_A, C3_01540W_A,
C3_01680C_A, C3_01940C_A, C3_02350W_A, PET111, C3_02630C_A, C3_02690C_A, C3_02760C_A, C3_02840W_A, C3_02850C_A, C3_03000W_A, C3_03440C_A, C3_03460C_A, C3_03980C_A, C3_04150W_A, C3_04230W_A, C3_04510W_A, C3_04870W_A, C3_05290C_A, C3_05540C_A, C3_05640W_A, C3_05900W_A, C3_06370C_A, C3_06410C_A, C3_06420C_A, C3_06520C_A,
C3_06760W_A, C3_07280C_A, C3_07290W_A, C3_07400W_A, C3_07460W_A, C3_07540C_A, C4_00410W_A, C4_00460C_A, C4_00910C_A, C4_00940W_A, SMF11, C4_01240C_A, C4_01420W_A, C4_01430C_A, C4_01580C_A, C4_01590C_A, C4_01600C_A, C4_01610C_A, C4_01620C_A, C4_01630C_A, C4_01660W_A, GPI14, C4_02460W_A, CAC1, C4_02650C_A,
C4_02720C_A, C4_03050C_A, C4_03190W_A, AIF1, C4_03580W_A, C4_03830W_A, C4_03960W_A, C4_04230W_A, C4_04390W_A, C4_04440W_A, C4_04490C_A, C4_04510W_A, C4_04520W_A, C4_04560C_A, C4_04760C_A, C4_04860W_A, C4_04930C_A, HUB1, C4_05260W_A, SEG1, C4_05730W_A, C4_05980C_A, C4_06090C_A, C4_06220C_A, C4_06370C_A,
C4_06620C_A, C4_06630C_A, C4_06710W_A, C4_06960W_A, MNN46, C4_07080C_A, C4_07130W_A, C4_07240W_A, C5_00060C_A, C5_00090C_A, C5_00140C_A, C5_00310C_A, C5_00400C_A, C5_00530W_A, C5_00810C_A, C5_01000C_A, C5_01110W_A, C5_01150C_A, C5_01160C_A, C5_01200W_A, C5_01440C_A, C5_01930W_A, C5_02200W_A, C5_02320C_A, OPY1,
C5_02590C_A, RUT1, C5_03110C_A, C5_03120W_A, C5_03450W_A, C5_03460C_A, C5_03470C_A, C5_03480C_A, C5_03510C_A, C5_03570W_A, C5_04030W_A, C5_04470C_A, C5_04480C_A, C5_04860C_A, C5_04910W_A, C5_04980W_A, C5_05200C_A, C5_05340W_A, C5_05510C_A, C6_00080C_A, RHT1, C6_00170C_A, C6_00180C_A, C6_00260W_A, C6_00520W_A,
C6_00660C_A, C6_00940C_A, C6_00980C_A, C6_01020W_A, C6_01220C_A, C6_01350W_A, C6_01360W_A, C6_01420C_A, C6_01460C_A, C6_01550C_A, C6_01560W_A, C6_01890C_A, C6_02290C_A, C6_02350C_A, C6_02380W_A, C6_02390W_A, C6_02400W_A, C6_02430W_A, C6_02650C_A, C6_02810C_A, C6_03390W_A, C6_03540W_A, C6_03550C_A, C6_04180W_A, C6_04190C_A,
C6_04240W_A, C6_04650W_A, C7_00230W_A, C7_00310C_A, C7_00330C_A, C7_00770W_A, C7_01060W_A, C7_01430C_A, C7_01680C_A, C7_01690W_A, C7_01710W_A, C7_01940C_A, C7_01950W_A, LSM4, C7_02660C_A, EPT1, C7_03500W_A, C7_03590C_A, C7_03660C_A, C7_03760W_A, C7_03800W_A, C7_03840W_A, C7_03890C_A, CAR1, CBR1,
CCC2, CDA2, CDC14, CDC5, CDR1, CDR2, CHA1, CHO1, CHR1, CHT3, CKA2, CLB2, CMK1, CM_00220W, CM_00230W, CM_00240W, CM_00250W, CM_00340W, CNH1, COB, COX1, COX2, COX3A, COX3B, CPY1,
CRH12, CRZ2, CR_00010C_A, CR_00040C_A, CR_00670C_A, CR_01260W_A, CR_01570W_A, CR_01710W_A, FRK1, CR_02380C_A, CR_03190C_A, CR_03710C_A, CR_04220C_A, CR_04730W_A, CR_05130C_A, CR_05370W_A, CR_05460W_A, CR_05470C_A, CR_06140W_A, CR_06190C_A, CR_06200C_A, CR_06210C_A, CR_06220C_A, CR_06230W_A, CR_06570C_A,
CR_06600C_A, CR_06630W_A, CR_06650C_A, CR_06820W_A, CR_07300W_A, CR_07460C_A, CR_07830C_A, CR_07840C_A, CR_08140W_A, CR_08930C_A, SLP3, CR_09140C_A, CR_09440C_A, CR_09800C_A, CR_09830W_A, CR_10460W_A, CR_10640W_A, CSH3, CTA4, CTA8, CUP5, CUP9, CZF1, DAD4, DAM1,
DBF2, DBP2, DCW1, DOT1, DUN1, DUO1, DUR4, ECM1, ECM18, ECM22, ECM3, EMP70, ENA2, ENA21, ENG1, ERG11, ERG2, ERG24, ERG25, ERG3, ERG4, ERG5, ERV46, FAD3, FAR1,
FCA1, FCR1, FCY2, FCY21, FEN1, FEN12, FET34, FGR12, FGR29, FGR41, FHL1, FLU1, FRE9, FTR1, GAP1, GAP6, GCS1, GDA1, GIT1, GIT3, GIT4, GLY1, GOR1, GPI13, GYP5,
HAK1, HAL22, HBR3, HCA4, HEX1, HFL2, HGT10, HGT7, HGT8, HMG1, HNT2, HOC1, HUT1, IFE1, INP51, INT1, ISW2, ITR1, ITS2, KAR4, KAR5, KIN3, KRE62, KRE9, KTR4,
LAC1, LEM3, LEU3, LRO1, LTV1, MAK16, MAK21, MAK5, MCM3, MSC7, MIH1, MNN1, MNN10, MNN11, MNN12, MNN14, MNN26, MNN4, MNN9, MNR2, MNT2, MP65, MPP10, MRV1, MSB2,
MUP1, NAD1, NAD2, NAD3, NAD4, NAD4L, NAD5, NAD6, NAR1, NAT4, NBN1, NBP35, NCE103, NDT80, NOG2, NOP4, NOP5, NOP6, NOP8, NSA1, OFI1, OPT8, OST1, OYE23, PAD1,
PCL2, PES1, PGA1, PGA15, PGA32, PGA37, PGA38, PGA5, PGA52, PGA57, PHM5, PHM7, PHO8, PHO88, PHO89, PIR32, PLB1, PLB4.5, PLB5, PMA1, PMR1, POL32, PPZ1, PRA1, PRN1,
PRN2, PRN3, PRP3, PRP5, PST2, PTK2, PTR2, PTR22, PUT2, QDR1, QDR2, RAD32, RAD57, RAT1, RBE1, RBT4, RBT7, RCH1, RCK2, RCL1, RDN18, RDN58, RFC4, RIB4, RLM1,
RLP24, RMP1, ROA1, ROD1, ROT1, RPA12, RPA34, RPB7, RPB8, RPL18, RPL82, RPO26, RPS12, RPS14B, RRNL, RRNS, RRP6, RSM22, RTA2, RTA3, SCW11, SEC61, SEN2, SET3, SFL1,
SFU1, SIM1, SIT1, SLU7, SLY41, SMD2, SMD3, SMF3, SNF2, SNL1, SNQ2, SNT1, SPO7, SPR28, SRD1, SSP96, SSU1, STP4, STT3, SUN41, SUR2, SUR7, SYG1, TAR1, TBF1,
TBP1, TFB3, TGL99, THI20, TIF11, TLO10, TLO13, TOS1, TPO3, TPO4, TSR2, TUB4, TVP18, UME7, USO6, UTP20, VAC7, VAN1, VCX1, VRG4, WBP1, WOR1, WOR2, WSC4, XOG1,
YCG1, YDC1, YMC1, YOR1, YPT53, YVC1, YWP1, ZCF1, ZRT101, tA(UGC)3mt, tL(UAG)1mt, tM(CAU)5mt

Systematic name: C5_05080W_A
Product: Grf10p
